Dietary Koumine on Growth Performance, Intestinal Morphology, Microbiota, and Intestinal Transcriptional Responses of Cyprinus carpio
Effects of Dietary Koumine on Growth Performance, Intestinal Morphology, Microbiota, and Intestinal Transcriptional Responses of Cyprinus carpio. Qiujie Wang, et al. Int J Mol Sci. 2022 Oct;23(19):11860. PMC9570066, F7

Relationships between TGF-β1/Smads, MAPK and Jak/Stat pathways involved in cell proliferation. Cell proliferation and apoptosis strictly regulate the homeostasis of intestinal cells. Signaling-coupled pathways that activate and promote cell proliferation and inhibit apoptosis act through TGF-β and RREB in response to stimulation by internal and external survival factors. TGF-β/Smad, ERK-MAPK activates CBP/p300 to promote cell transcriptional proliferation. Activation of the Jak-Stat pathway that phosphorylates STAT5 negatively regulates cellular transcription and prevents excessive cell proliferation.

Text mining of the figure suggests these Homo sapiens genes: STAR, FOS, RAF1
